Ortholog: manganese/zinc transport system substrate-binding protein
KEGG ortholog K19971
Symbol: psaA, scaA, sloC

[Pathways]
- ABC transporters (map02010)

[Functional classification]
- KEGG Orthology (KO) > Brite Hierarchies > Protein families: signaling and cellular processes > Transporters
- Transporters > ABC transporters, prokaryotic type > Metallic cation, iron-siderophore and vitamin B12 transporters > Manganese/zinc transporter

[Cross-references]
- COG: COG0803
- TC: 3.A.1.15.2 3.A.1.15.14 3.A.1.15.20

[References]
- Novak R et al. Penicillin tolerance genes of Streptococcus pneumoniae: the ABC-type manganese permease complex Psa. Mol Microbiol 29:1285-96 (1998) PMID:9767595
- Kolenbrander PE et al. The adhesion-associated sca operon in Streptococcus gordonii encodes an inducible high-affinity ABC transporter for Mn2+ uptake. J Bacteriol 180:290-5 (1998) PMID:9440518
